(R)-S-adenosyl-L-methionine (Homo sapiens): relations recorded in HumanCyc
These relations were computed from reaction records, so a cited paper may support only one of the underlying steps.

(R)-S-adenosyl-L-methionine is produced from S-adenosyl-L-methionine zwitterion.